# CCL11
Organism: Homo sapiens
Protein name: Eotaxin

Receptors in cell-cell communication lists:
- CCR3 (C-C chemokine receptor type 3): listed by Baccin 2019 (via LIANA), CellCall (via LIANA), CellChatDB (via LIANA), CellChatDB v2, CellPhoneDB (via LIANA), CellPhoneDB v5, CellTalkDB, Cellinker (via LIANA), ConnectomeDB2025, Guide to Pharmacology (via LIANA), ICELLNET (via LIANA), ICELLNET v2, Kirouac 2010 (via LIANA), LIANA consensus, LRdb, NicheNet v1, NicheNet v2, OmniPath ligrecextra, Pavlicev 2017, Qiao 2014, Ramilowski 2015, connectomeDB2020, iTALK; CCL signalling; secreted signaling; KEGG: hsa04060; Signaling by Chemokines; ligand-receptor; Chemokine: CC; secreted ligand; literature supported; stimulation; cytokine; PMID 24218476, 22633458, 10699158, 8642344, 9276730, 10488147, 16339911, 12761559, 10854442, 9712872, 8609214, 8676064, 15207250, 25450766, 10733106, 12218106, 23597562, 9207005, 24702154, 10706854, 12149192, 9169459, 9005985, 16102831
- ACKR2 (Atypical chemokine receptor 2): listed by CellChatDB (via LIANA), CellChatDB v2, CellPhoneDB (via LIANA), CellPhoneDB v5, CellTalkDB, Cellinker (via LIANA), ConnectomeDB2025, EMBRACE (via LIANA), ICELLNET (via LIANA), ICELLNET v2, LIANA consensus, LRdb, NicheNet v1, NicheNet v2, OmniPath ligrecextra, Pavlicev 2017, Ramilowski 2015, connectomeDB2020, iTALK; CCL signalling; secreted signaling; Signaling by Chemokines; ligand-receptor; Chemokine: CC; secreted ligand; literature supported; cytokine; PMID 26740381, 24218476, 22633458, 10699158, 9405404, 25297873
- CXCR3 (C-X-C chemokine receptor type 3): listed by Baccin 2019 (via LIANA), CellCall (via LIANA), CellTalkDB, Cellinker (via LIANA), ConnectomeDB2025, EMBRACE (via LIANA), Guide to Pharmacology (via LIANA), ICELLNET (via LIANA), ICELLNET v2, LIANA consensus, LRdb, NicheNet v1, NicheNet v2, OmniPath ligrecextra, Pavlicev 2017, Qiao 2014, Ramilowski 2015, connectomeDB2020, iTALK; Chemokine: CC; secreted ligand; literature supported; inhibition; cytokine; PMID 22633458, 9660793, 12884299
- CCR2 (C-C chemokine receptor type 2): listed by Baccin 2019 (via LIANA), CellCall (via LIANA), CellPhoneDB (via LIANA), CellTalkDB, Cellinker (via LIANA), ConnectomeDB2025, Guide to Pharmacology (via LIANA), ICELLNET (via LIANA), ICELLNET v2, LIANA consensus, LRdb, NicheNet v1, NicheNet v2, OmniPath ligrecextra, Pavlicev 2017, Ramilowski 2015, connectomeDB2020, iTALK; Chemokine: CC; secreted ligand; literature supported; stimulation; cytokine; PMID 22633458, 12554737, 15207250, 11264152, 9346309, 9115216, 9276730, 9195948, 8530354, 12149192
- CCR5 (C-C chemokine receptor type 5): listed by Baccin 2019 (via LIANA), CellCall (via LIANA), CellTalkDB, Cellinker (via LIANA), ConnectomeDB2025, Guide to Pharmacology (via LIANA), ICELLNET (via LIANA), ICELLNET v2, LIANA consensus, LRdb, NicheNet v1, NicheNet v2, OmniPath ligrecextra, Pavlicev 2017, Qiao 2014, Ramilowski 2015, connectomeDB2020, iTALK; Chemokine: CC; secreted ligand; literature supported; stimulation; cytokine; PMID 22633458, 10699158, 10477718, 11264152, 12964882, 10477710, 9790730, 9468473, 16298345
- ACKR4 (Atypical chemokine receptor 4): listed by CellPhoneDB (via LIANA), CellTalkDB, Cellinker (via LIANA), ConnectomeDB2025, EMBRACE (via LIANA), LIANA consensus, LRdb, NicheNet v1, NicheNet v2, OmniPath ligrecextra, Ramilowski 2015, connectomeDB2020, iTALK; secreted ligand; literature supported; predicted; cytokine; PMID 10734104, 9405404
- ACKR1 (Atypical chemokine receptor 1): listed by CellChatDB (via LIANA), CellChatDB v2, CellTalkDB, Cellinker (via LIANA), ConnectomeDB2025, ICELLNET (via LIANA), ICELLNET v2, LIANA consensus, LRdb, NicheNet v2, Pavlicev 2017; CCL signalling; secreted signaling; Chemokine: CC; PMID 26740381, 22633458, 10699158, 15358176
- DPP4 (Dipeptidyl peptidase 4): listed by CellPhoneDB (via LIANA), CellPhoneDB v5, CellTalkDB, Cellinker (via LIANA), LIANA consensus, NicheNet v2, Qiao 2014; Signaling by Chemokines; ligand-receptor; PMID 24218476, 9660793
- CCBP2: listed by Pavlicev 2017, Qiao 2014
- CCR10 (C-C chemokine receptor type 10): listed by OmniPath ligrecextra; stimulation; PMID 9364936
- NA: listed by iTALK; cytokine